Candidate Homo sapiens genes, from OCR of the figure and alias matching: WDTC1

Caption: Metabolism of proliferating cells. Proliferating cells require glucose which is converted to pyruvate through glycolysis. Pyruvate is converted to acetyl-CoA which enters the Krebs (TCA) cycle in the form of citrate. Alternatively, citrate is exported back to the cytosol to be used for lipid synthesis. Glucose can be also used as a source of carbon to produce ribose through the pentose phosphate pathway. Ribose-5-phosphate is then used to make RNA and DNA. Moreover, glycolytic intermediates such as pyruvate are used to produce non-essential amino acids such as alanine. Cells also require amino acids such as glutamine to make other amino acids and proteins. ‘Waste' is secreted in the form of lactate (mostly from glycolysis) and ammonia (from catabolism to amino acids)
Paper: Cancer metabolism: current perspectives and future directions. C Muñoz-Pinedo, et al. Cell Death Dis. 2012 Jan;3(1):e248. PMC3270265, Figure 1
Pathway figure: Metabolism of proliferating cells
